Transient receptor potential cation channel subfamily V member 4 (gene TRPV4, UniProt Q9HBA0, HMDBP02894, locus 12q24.1); also called OTRPC4, Osm-9-like TRP channel 4, TRP12, Transient receptor potential protein 12, TrpV4, VR-OAC, VRL-2, Vanilloid receptor-like channel 2, Vanilloid receptor-like protein 2, Vanilloid receptor-related osmotically-activated channel

Organism: Homo sapiens
Location: Isoform 5:Cell membrane
General function: Involved in ion channel activity
Specific function: Non-selective calcium permeant cation channel probably involved in osmotic sensitivity and mechanosensitivity. Activation by exposure to hypotonicity within the physiological range exhibits an outward rectification. Also activated by low pH, citrate and phorbol esters. Increase of intracellular Ca(2+) potentiates currents. Channel activity seems to be regulated by a calmodulin-dependent mechanism with a negative feedback mechanism. Promotes cell-cell junction formation in skin keratinocytes and plays an important role in the formation and/or maintenance of functional intercellular barriers. Acts as a regulator of intracellular Ca(2+) in synoviocytes. Plays an obligatory role as a molecular component in the nonselective cation channel activation induced by 4-alpha-phorbol 12,13-didecanoate and hypotonic stimulation in synoviocytes and also regulates production of IL-8
Domains: Ank (PF00023), Ion_trans (PF00520)

Associated metabolites
Calcium

Gene Ontology
Component: intrinsic to membrane; integral to membrane; membrane part; membrane; cell part
Function: transmembrane transporter activity; substrate-specific transmembrane transporter activity; ion transmembrane transporter activity; ion channel activity; transporter activity
Process: transmembrane transport; ion transport; establishment of localization; transport

References
PMID 15489334, PMID 11081638, PMID 11025659, PMID 12692122, PMID 16293632, PMID 12724311, PMID 19759329, PMID 20043876, PMID 18587396, PMID 19232556, PMID 20037588, PMID 20037587, PMID 20037586